# hsa-miR-7162-3p

Organism: Mus musculus
Source: miRTarBase
Content: experimentally tested microRNA to target interactions; genes are those of the organism named

Weak evidence from HITS-CLIP聽, PMID 24038734 (6):
- Socs6 (suppressor of cytokine signaling 6)
- Aldoa (aldolase A, fructose-bisphosphate)
- Vsig2 (V-set and immunoglobulin domain containing 2)
- Acbd7 (acyl-Coenzyme A binding domain containing 7)
- Mill2 (MHC I like leukocyte 2)
- Serping1 (serine (or cysteine) peptidase inhibitor, clade G, member 1)
